Organism: Cryptococcus deneoformans (strain JEC21 / ATCC MYA-565) (Cryptococcus neoformans var. neoformans serotype D)

Sub-pathway: L-histidine from 5-phospho-alpha-D-ribose 1-diphosphate
Step 6 of 9: Imidazoleglycerol-phosphate dehydratase, gene HIS3 (CNH01620), UniProt P0CO22, EC 4.2.1.19
  D-erythro-1-(imidazol-4-yl)glycerol 3-phosphate = 3-(imidazol-4-yl)-2-oxopropyl phosphate + H2O [RHEA:11040] PMID:8045413
  Function: Imidazole glycerol-phosphate dehydratase required for histidine biosynthesis.

Pathway: L-histidine biosynthesis (amino-acid biosynthesis) in Cryptococcus deneoformans (strain JEC21 / ATCC MYA-565) (Cryptococcus neoformans var. neoformans serotype D).
